Organism: Homo sapiens

Complexes listed under this subunit:
CyclinC/CDK19: [this subunit], CDK19 [SIGNOR]
CKM complex variant 2: [this subunit], MED12, CDK19, MED13 [ComplexPortal; PMID 23563140, 14755292, 22117896]
CyclinC/CDK3: [this subunit], CDK3 [CORUM, Compleat, ComplexPortal, SIGNOR; PMID 15084261, 25180339, 14755292]

Subunit: CCNC